Carotenoid biosynthesis pathway
Metabolic engineering of potato tuber carotenoids through tuber-specific silencing of lycopene epsilon cyclase. Gianfranco Diretto, et al. BMC Plant Biol. 2006;6:13-13. PMC1570464, F1

Carotenoid biosynthesis pathway. The enzymes involved in the various reactions are indicated.
